Regulon: Lysine regulon
Species: Clostridium perfringens ATCC 13124
Database: RegPrecise 3
Biological process: Lysine biosynthesis
Effector: Lysine
Regulator family: RF00168
Regulog: Lysine - Clostridiaceae
Regulator type: RNA regulatory element
Size: 3 genes in 3 operons
Method: comparative genomics reconstruction; positions are relative to the first gene's start codon

Regulated operons:
Operon lysW
  Element: AAAAAGAGGTAGAGG... at -335 (score 110.6)
  lysW (CPF_2850): Predicted lysine transporter, NhaC family
Operon lysP
  Element: TAACTGAGATAGAGG... at -301 (score 117.8)
  lysP (CPF_1369): Lysine-specific permease
Operon lysA
  Element: ACCAAAGTAGAGGTG... at -302 (score 97.5)
  lysA (CPF_0576): Diaminopimelate decarboxylase (EC 4.1.1.20)
